Organism: Solanum lycopersicum (Tomato) (Lycopersicon esculentum)

Member: Deoxyhypusine synthase, gene DHS, UniProt Q9AXR0, EC 2.5.1.46
  [eIF5A protein]-L-lysine + spermidine = [eIF5A protein]-deoxyhypusine + propane-1,3-diamine [RHEA:33299]
  Cofactors: NAD(+)

Pathway: eIF5A hypusination (protein modification) in Solanum lycopersicum (Tomato) (Lycopersicon esculentum).
